microRNA: ath-miR398b-3p
Species: Arabidopsis thaliana
Database: miRTarBase

Repressed targets (3):
- CSD2, copper/zinc superoxide dismutase 2: Western blot (Functional MTI), PMID 18392778; 5'RACE, Northern blot (Functional MTI (Weak)), PMID 20400846
- CSD1, copper/zinc superoxide dismutase 1: Western blot (Functional MTI), PMID 18392778
- CCS, copper chaperone for SOD1: 5'RACE, Northern blot (Functional MTI (Weak)), PMID 20400846
